Organism: Pseudomonas aeruginosa PAO1
Location: Cytoplasmic
General function: regulation of transcription, DNA-templated
Specific function: DNA binding, sequence-specific DNA binding transcription factor activity, sequence-specific DNA binding

Protein: probable transcriptional regulator (PA0248); also called pobR